GTPase era (GTPase Era, era, UniProt P06616)

Organism: Escherichia coli K-12

Function
An essential GTPase that binds both GDP and GTP, with nucleotide exchange occurring on the order of seconds whereas hydrolysis occurs on the order of minutes. Plays a role in numerous processes, including cell cycle regulation, energy metabolism, as a chaperone for 16S rRNA processing and 30S ribosomal subunit biogenesis. One of at least 4 proteins (Era, RbfA, RimM and RsgA/YjeQ) that assist in the late assembly stage of the 30S ribosomal subunit. Its presence in the 30S subunit may prevent translation initiation. Seems to be critical for maintaining cell growth and cell divison rates; a dramatic reduction in Era protein levels temporarily arrests cell growth just before cytokinesis (at the predivisional two-cell stage) and delays cell division. Era mutant era1 suppresses some temperature-sensitive mutations that affect DNA replication and chromosome partitioning and segregation. The dominant-negative Era-de mutant which is missing residues in a putative effector region, is unable to complement the disruption mutant; upon overproduction it shows a significant decrease in cell viability and a synthetic lethal phenotype in the presence of acetate. Era function probably overlaps RbfA (PubMed:16825789). Binds to the pre-30S ribosomal subunit through several stages of protein assembly (PubMed:20188109).

Reactions it takes part in
GTPase era => GTPase era